SynGO synapse annotation of Grin2a
Organism: Rattus norvegicus
Type: Gene Ontology causal activity model
Rationale: localisation of NR2A in presynapse using immuno EM. 22/11/2017 Pim - Based on the known transmembrane topology of the protein, the "integral component of ... membrane" term was chosen.. Experimental description: For preembedding immuno electron microscopy, a 24-day-old Wistar rat was anesthetized with pentobarbital (60 mg/kg) and intracardially perfused with 4% PFA and 0.1% glutaraldehyde in PBS. After dissection, the cerebellum was kept overnight at 4 °C in 4% PFA. Vibratome saggital sections (100
Gene products: Grin2a

Annotated activities:
1. activity of Grin2a [PMID 19666514]
   occurs in: presynaptic membrane (part of parallel fiber to Purkinje cell synapse) [PMID 19666514]